Curated chemical-gene interactions, Comparative Toxicogenomics Database
Organism: Homo sapiens

Interactions in context:
- the compound inhibits the reaction [Triiodothyronine binds to and results in increased activity of THRA protein] (PMID 11806713)
- the compound inhibits the reaction [Triiodothyronine binds to and results in increased activity of THRB protein] (PMID 11806713)

Compound: KB 130015 (MeSH C446946)
